Pathway figure: Store-Operated Calcium Entry: Shaping the Transcriptional and Epigenetic Landscape in Pancreatic Cancer
Paper: Store-Operated Calcium Entry: Shaping the Transcriptional and Epigenetic Landscape in Pancreatic Cancer. Ana P. Kutschat, et al. Cells. 2021 May;10(5):966. PMC8143176, F1
Text mining of the figure suggests these Homo sapiens genes: HDAC4, SRF, ETS1, HSF1, CREB1

Caption: Calcium-dependent signaling and transcription factors. Upon a stimulus, GPCRs or RTKs are activated, phosphorylating PLC and promoting the breakdown of PIP2 to DAG and IP3. The latter promotes the opening of the channel IP3R, raising cytosolic calcium levels. STIM and ORAI further promote the influx of calcium into the cytoplasm through SOCE. DAG and calcium activate PKC and consequently the MAPK pathway, fostering AP1 activity. SERCA pumps calcium from the cytoplasm into the ER negatively regulating PKC. CaM binds calcium, activating CaN and CAMKII. CaN dephosphorylates NFATs, promoting its translocation into the nucleus, where it can dimerize with AP1, among other factors, to activate target genes. In the cytosol, CAMKII activates NFκB by phosphorylating IKK2. CAMKII further activates HSF1, while repressing ETS1. CREB1 can be phosphorylated by CAMKII at two sites, one repressive (Ser142) and one activating (Ser133). CAMKII inhibits HDAC4, promoting the activation of MEF2 and SRF. SOCE inhibitors can be employed to target STIM1 or ORAI1 and consequently calcium-dependent programs, while calcineurin inhibitors block NFAT activation. In yellow are calcium pumps, in blue calcium channels and in green the components of SOCE, STIM and ORAI. Concerning signaling components, receptors are in purple and their downstream effectors in pink/red. Factors activated by CaN in green and factors activated and/or repressed by CAMKII in blue. GPCR: G protein-coupled receptor; RTK: receptor tyrosine kinase; PLC: phospholipase C; PIP2: phosphatidylinositol 4,5-bisphosphate; DAG: diacylglycerol; IP3: inositol 1,4,5-triphosphate; IP3R: IP3 receptor; STIM: stromal interaction molecule; ORAI: calcium release-activated calcium channel; SOCE: store-operated calcium entry; PKC: protein kinase C; MAPK: mitogen-activated protein kinase; AP1: activator protein 1; SERCA: sarco/endoplasmic reticulum calcium-ATPase; ER: endoplasmic reticulum; CaM: calmodulin; CaN: calcineurin; CAMKII: calcium/calmodulin-dependent protein kinase II; NFAT: nuclear factor of activated T cells; NFκB: nuclear factor-kappa B; IKK2: inhibitor of nuclear-factor kappa B kinase subunit beta; HSF1: heat shock factor 1; ETS1: c-ets-1; CREB1: cAMP response element-binding protein 1; HDAC4: histone deacetylase 4; MEF2: myocyte enhancer factor 2; SRF: serum response factor.
